Pathway: peptidoglycan biosynthesis
Organism: Bifidobacterium longum (strain NCC 2705)

Class: Cell wall biogenesis

Member: D-alanine--D-alanine ligase, gene ddl (BL0345), UniProt Q8G7C4, EC 6.3.2.4
  2 D-alanine + ATP = D-alanyl-D-alanine + ADP + phosphate + H(+) [RHEA:11224]
  Cofactors: Mg(2+), Mn(2+)
  Location: Cytoplasm
  Evidence for the pathway: by sequence model
Member: Phospho-N-acetylmuramoyl-pentapeptide-transferase, gene mraY (BL1320), UniProt Q8G4Q7, EC 2.7.8.13
  UDP-N-acetyl-alpha-D-muramoyl-L-alanyl-gamma-D-glutamyl-meso-2,6-diaminopimeloyl-D-alanyl-D-alanine + di-trans,octa-cis-undecaprenyl phosphate = di-trans,octa-cis-undecaprenyl diphospho-N-acetyl-alpha-D-muramoyl-L-alanyl-D-glutamyl-meso-2,6-diaminopimeloyl-D-alanyl-D-alanine + UMP [RHEA:28386]
  Cofactors: Mg(2+)
  Location: Cell membrane; Multi-pass membrane protein
  Function: Catalyzes the initial step of the lipid cycle reactions in the biosynthesis of the cell wall peptidoglycan: transfers peptidoglycan precursor phospho-MurNAc-pentapeptide from UDP-MurNAc-pentapeptide onto the lipid carrier undecaprenyl phosphate, yielding undecaprenyl-pyrophosphoryl-MurNAc-pentapeptide, known as lipid I.
  Evidence for the pathway: by sequence model
Member: UDP-N-acetylmuramate--L-alanine ligase, gene murC (BL1324), UniProt Q8G4Q4, EC 6.3.2.8
  UDP-N-acetyl-alpha-D-muramate + L-alanine + ATP = UDP-N-acetyl-alpha-D-muramoyl-L-alanine + ADP + phosphate + H(+) [RHEA:23372]
  Location: Cytoplasm
  Evidence for the pathway: by sequence model
Member: UDP-N-acetylmuramoylalanine--D-glutamate ligase, gene murD (BL1321), UniProt Q8G4Q6, EC 6.3.2.9
  UDP-N-acetyl-alpha-D-muramoyl-L-alanine + D-glutamate + ATP = UDP-N-acetyl-alpha-D-muramoyl-L-alanyl-D-glutamate + ADP + phosphate + H(+) [RHEA:16429]
  Location: Cytoplasm
  Evidence for the pathway: by sequence model
Member: UDP-N-acetylmuramyl-tripeptide synthetase, gene murE (BL1356), UniProt Q8G4M3, EC 6.3.2.-
  Location: Cytoplasm
  Function: Catalyzes the addition of an amino acid to the nucleotide precursor UDP-N-acetylmuramoyl-L-alanyl-D-glutamate (UMAG) in the biosynthesis of bacterial cell-wall peptidoglycan.
  Evidence for the pathway: by sequence model
Member: UDP-N-acetylglucosamine--N-acetylmuramyl-(pentapeptide) pyrophosphoryl-undecaprenol N-acetylglucosamine transferase, gene murG (BL1323), UniProt Q8CY50, EC 2.4.1.227
  di-trans,octa-cis-undecaprenyl diphospho-N-acetyl-alpha-D-muramoyl-L-alanyl-D-glutamyl-meso-2,6-diaminopimeloyl-D-alanyl-D-alanine + UDP-N-acetyl-alpha-D-glucosamine = di-trans,octa-cis-undecaprenyl diphospho-[N-acetyl-alpha-D-glucosaminyl-(1->4)]-N-acetyl-alpha-D-muramoyl-L-alanyl-D-glutamyl-meso-2,6-diaminopimeloyl-D-alanyl-D-alanine + UDP + H(+) [RHEA:31227]
  Location: Cell membrane; Peripheral membrane protein; Cytoplasmic side
  Evidence for the pathway: by sequence model
Member: Glutamate racemase, gene murI (BL0086), UniProt Q8G7Z8, EC 5.1.1.3
  L-glutamate = D-glutamate [RHEA:12813]
  Function: Provides the (R)-glutamate required for cell wall biosynthesis.
  Evidence for the pathway: by sequence model
